Protein complexes predicted from mass spectrometry experiments, hu.MAP 3.0, confidence level 6 of 6 (1 is the highest)
Organism: Homo sapiens

Complex 15170.1: SNUPN, FCRLA, PDP1
Complex 15171.1: FGB, ADK, FNDC1, AKT1S1
Complex 15172.1: CHP2, CYP1A2, ASAH1, GLT1D1
Complex 15173.1: ZNF195, ZNF718, ZNF333
Complex 15174.1: PCDHGA12, PCDHB14, PCDHGB7, PCDHGB6, PCDHGA9, PCDHGA8, PCDHGA4, PCDHGA3, PCDHGA10, PCDHA9, PCDHA3, PCDHA11, PCDHAC2
Complex 15175.1: LAMTOR5, CHMP1B, CPXCR1, FLCN, FNIP1, ZFYVE19, VTA1, FNIP2
Complex 15176.1: NPHP1, NPHP4, CDC25C, RPGRIP1L, RPGR, TRAIP
Complex 15177.1: TMEM17, B9D2, CC2D2A, B9D1
Complex 15178.1: MCCD1, OXLD1, FMC1, HSPB9
Complex 15179.1: LYZL1, NKIRAS1, GASK1A
Complex 15180.1: BLTP1, CCDC28A
Complex 15181.1: HOXC8, HES1, HES6
Complex 15182.1: HOXD10, NPW, POPDC1
Complex 15183.1: PODXL, CHRNE, FCN2, NATD1, HEG1
Complex 15184.1: C2CD4A, SPHK2
Complex 15185.1: PAN2, PAN3, GORAB, TC2N, CADPS, MARF1
Complex 15186.1: DNPH1, BTC, CABP5
Complex 15187.1: GCA, SRI
Complex 15188.1: E9PL57, MDP1, SLC25A32
Complex 15189.1: CSK, MATK, FRK
Complex 15190.1: ZCCHC2, RMND5A, SPON1, WARS2
Complex 15191.1: ASXL2, ASXL1, KDM1B, BAP1, NSD3, ASXL3, MBD5
Complex 15192.1: WIZ, APOC2, THOP1, ZBTB46, MIER2, CDYL2, XAGE3, XAGE2, GMCL1, ZNF462, EHMT2, ZNF644, EHMT1, Q9UEU5
Complex 15193.1: LILRB2, RNF145
Complex 15194.1: DNAJA2, AHR, EEF1AKMT2, RADX, KSR1, EIF2A
Complex 15195.1: CAPN5, PHTF2, PHTF1
Complex 15196.1: DFFA, DFFB, TSPYL4, NAP1L2
Complex 15197.1: MFAP3L, OPRL1, ROMO1
Complex 15198.1: DNPH1, CABP5
Complex 15199.1: ORMDL2, SLC5A5, SLCO1B3, SLCO1B1
Complex 15200.1: SUSD5, TAFA5, TAFA4, TM7SF3, LRRC4B, NRXN3
Complex 15201.1: ALG10B, UFD1
Complex 15202.1: MEX3A, MEX3B
Complex 15203.1: HLA-DRA, CHST9, GABRQ
Complex 15204.1: PCDH17, PCDH7, FCGR1A, FREM2, FAT4, PCDH20, PCDH19, PCDH9, CELSR2, PCDH12, CELSR3, PCDHGC3, PCDHGB4, PSG8, PCDHGB6, PCDHGB5, PCDHGB3, PCDHGB2, PCDHGB1, PCDHGA11
Complex 15205.1: MROH6, SFI1, RGS9, FTL, PSKH1, DNAH14, ARHGEF5, TTLL4, DUSP5, FAM161A, ERCC6L2, WDR25, ADNP2, ALKBH2, TRNP1, NEK5, PGBD2, GDPGP1, RBM43, KMT5C, FAM43A, ARRDC2, SH3RF2, SMCR8, COQ10A, NEK1, RBBP8, TEP1, CABLES2, COQ10B, MAGEF1, SIRT7, CFAP97, AGTPBP1, MOK, MYH15
Complex 15206.1: LRRTM4, ZNF426, SHOC2
Complex 15207.1: ADIPOQ, OLFML2A, C1QTNF4
Complex 15208.1: LAD1, METTL2B, BDH2, EID1
Complex 15209.1: HES3, HGSNAT, B3GNT7, NRN1
